(S)-3'-Hydroxycoclaurine
KEGG compound C06519

## Properties
  Formula: C17H19NO4
  Mass: 301.1314

## Reactions
  S-Adenosyl-L-methionine + (S)-6-O-Methylnorlaudanosoline <=> S-Adenosyl-L-homocysteine + (S)-Norreticuline (R05212, EC 2.1.1.116)
  R08793 (R08793)
  S-Adenosyl-L-methionine + (S)-6-O-Methylnorlaudanosoline <=> S-Adenosyl-L-homocysteine + 3'-Hydroxy-N-methyl-(S)-coclaurine (R08794, EC 2.1.1.115)

## Pathways
  Isoquinoline alkaloid biosynthesis (ko00950)

## Cross-references
  PubChem: 8750
  3DMET: B02046
